Ppdpf mouse PMID:34031390
Organism: Mus musculus
Type: Gene Ontology causal activity model
Gene products: Ppdpf

Activities:
1. activity of Ppdpf [PMID 34031390]
   occurs in: liver [PMID 34031390]
   is causally upstream of or within TOR signaling [PMID 34031390]
2. activity of Ppdpf [PMID 34031390]
   is causally upstream of or within liver development [PMID 34031390]
3. activity of Ppdpf [PMID 34031390]
   is causally upstream of or within regulation of protein binding [PMID 34031390]
Other statements:
- Ppdpf
- TOR signaling
- liver
- molecular_function